A KEGG ortholog group

Functional classification:
* KEGG Orthology (KO) > Brite Hierarchies > Protein families: metabolism > Peptidases and inhibitors
* Enzymes > 3. Hydrolases > 3.4  Acting on peptide bonds (peptidases) > 3.4.19  Omega peptidases > 3.4.19.3  pyroglutamyl-peptidase I
* Peptidases and inhibitors > Cysteine peptidases > Family C15: pyroglutamyl peptidase I family

Name of this ortholog: pyroglutamyl-peptidase
KEGG ortholog K01304
Symbol: PGPEP1, pcp
EC: 3.4.19.3

Genes in model organisms:
* Homo sapiens (human): PGPEP1
* Mus musculus (house mouse): Pgpep1
* Drosophila melanogaster (fruit fly): CG32147
* Caenorhabditis elegans (nematode): M04C9.3
* Arabidopsis thaliana (thale cress): AT1G23440, AT1G56700
* Bacillus subtilis subsp. subtilis 168: pcp
* Rattus norvegicus (rat): Pgpep1
* Danio rerio (zebrafish): pgpep1, pgpep1l
* Oryza sativa japonica (Japanese rice): 4332921, 4344054, 4346976
* Mycobacterium tuberculosis H37Rv: pcp

Cross-references:
* COG: COG2039

References:
* Patti JM et al. Isolation and characterization of pcp, a gene encoding a pyrrolidone carboxyl peptidase in Staphylococcus aureus. Gene 166:95-9 (1995) PMID:8529900
* Dando PM et al. Pyroglutamyl-peptidase I: cloning, sequencing, and characterisation of the recombinant human enzyme. Protein Expr Purif 28:111-9 (2003) doi:10.1016/S1046-5928(02)00632-0
